Reactions and enzymes of one metabolic pathway
1. (9Z)-(13S)-12,13-epoxyoctadeca-9,11,15-trienoate = (15Z)-12-oxophyto-10,15-dienoate
   enzyme: allene-oxide cyclase (EC 5.3.99.6) [Arabidopsis thaliana AOC1, AOC2, AOC3, AOC4]
   note: natural substrates
   ids: KEGG R03402; MetaCyc ALLENE-OXIDE-CYCLASE-RXN; BRENDA BR13,BS1153
2. S-adenosyl-L-methionine + jasmonate = S-adenosyl-L-homocysteine + methyl jasmonate
   enzyme: jasmonate O-methyltransferase (EC 2.1.1.141) [Arabidopsis thaliana JMT]; salicylate 1-O-methyltransferase (EC 2.1.1.274) [Arabidopsis thaliana BSMT1]; 4-methoxybenzoic acid carboxyl methyltransferase (EC 2.1.1.B126)
   note: natural substrates
   ids: KEGG R05759; MetaCyc RXN-10768; SABIO-RK 5352; BRENDA BR48123
3. (9Z,11E,15Z)-(13S)-hydroperoxyoctadeca-9,11,15-trienoate = (9Z,15Z)-(13S)-12,13-epoxyoctadeca-9,11,15-trienoate + H2O
   enzyme: hydroperoxide dehydratase (EC 4.2.1.92) [Arabidopsis thaliana CYP74A]
   note: natural substrates
   ids: KEGG R07863; MetaCyc RXN1F-19; BRENDA BR48341,BS363380
4. alpha-linolenate + O2 = (9Z,11E,13S,15Z)-13-hydroperoxyoctadeca-9,11,15-trienoate
   enzyme: linoleate 13S-lipoxygenase (EC 1.13.11.12) [Homo sapiens ALOX15; Mus musculus Alox15; Arabidopsis thaliana LOX2, LOX3, LOX4, LOX6]; linoleate 11-lipoxygenase (EC 1.13.11.45)
   note: natural substrates
   ids: KEGG R07869; MetaCyc RXN-1321; SABIO-RK 9850; BRENDA BR50226,BS186660,BS461638
5. alpha-linolenate + O2 = (9S,10E,12Z,15Z)-9-hydroperoxy-10,12,15-octadecatrienoate
   enzyme: linoleate 13S-lipoxygenase (EC 1.13.11.12) [Homo sapiens ALOX15; Mus musculus Alox15; Arabidopsis thaliana LOX2, LOX3, LOX4, LOX6]; linoleate 9S-lipoxygenase (EC 1.13.11.58) [Mus musculus Alox8; Arabidopsis thaliana LOX1, LOX5]
   note: natural substrates
   ids: KEGG R07864; MetaCyc RXN-8497; BRENDA BS408370
6. alpha-linolenic acid + AH2 + O2 = stearidonic acid + A + 2 H2O
   enzyme:  (EC 1.14.19); acyl-CoA 6-desaturase (EC 1.14.19.3) [Homo sapiens FADS2; Mus musculus Fads2]
   note: natural substrates, generic
   ids: KEGG R07861; BRENDA BS287979
7. 8-[(1S,2S)-3-Oxo-2-{(Z)-pent-2-enyl}cyclopentyl]octanoate + NADP+ <=> 12-OPDA + NADPH + H+
   enzyme: 12-oxophytodienoate reductase (EC 1.3.1.42) [Arabidopsis thaliana OPR1, OPR2, OPR3]
   note: natural substrates
   ids: KEGG R03401; MetaCyc 12-OXOPHYTODIENOATE-REDUCTASE-RXN
8. ATP + 8-[(1S,2S)-3-Oxo-2-{(Z)-pent-2-enyl}cyclopentyl]octanoate + CoA <=> AMP + Diphosphate + OPC8-CoA
   enzyme:  (EC 6.2.1)
   note: natural substrates
   ids: KEGG R07887; MetaCyc RXN-10695
9. OPC6-CoA + Acetyl-CoA <=> CoA + 3-Oxo-OPC8-CoA
   enzyme: acetyl-CoA C-acyltransferase (EC 2.3.1.16) [Homo sapiens HADHB, SCP2, ACAA1, ACAA2; Mus musculus Hadhb, Scp2, Acaa1a, Acaa1b, Acaa2; Saccharomyces cerevisiae S288C POT1; Escherichia coli K-12 fadA, fadI; Arabidopsis thaliana KAT1, PED1, KAT5; Bacillus subtilis subsp. subtilis str. 168 fadA]
   note: natural substrates
   ids: KEGG R07891; MetaCyc RXN-10699
10. OPC6-CoA + FAD <=> trans-2-Enoyl-OPC6-CoA + FADH2
   enzyme: acyl-CoA oxidase (EC 1.3.3.6) [Homo sapiens ACOX1, ACOX2, ACOX3; Mus musculus Acox1, Acox2, Acox3; Saccharomyces cerevisiae S288C POX1; Arabidopsis thaliana ACX1.2, ACX3.2, ACX1, ACX2, ACX3, ACX4, At3g06690]
   note: natural substrates
   ids: KEGG R07892
11. OPC4-CoA + Acetyl-CoA <=> CoA + 3-Oxo-OPC6-CoA
   enzyme: acetyl-CoA C-acyltransferase (EC 2.3.1.16) [Homo sapiens HADHB, SCP2, ACAA1, ACAA2; Mus musculus Hadhb, Scp2, Acaa1a, Acaa1b, Acaa2; Saccharomyces cerevisiae S288C POT1; Escherichia coli K-12 fadA, fadI; Arabidopsis thaliana KAT1, PED1, KAT5; Bacillus subtilis subsp. subtilis str. 168 fadA]
   note: natural substrates
   ids: KEGG R07895; MetaCyc RXN-10700
12. (+)-7-Isojasmonic acid CoA + Acetyl-CoA <=> CoA + 3-Oxo-OPC4-CoA
   enzyme: acetyl-CoA C-acyltransferase (EC 2.3.1.16) [Homo sapiens HADHB, SCP2, ACAA1, ACAA2; Mus musculus Hadhb, Scp2, Acaa1a, Acaa1b, Acaa2; Saccharomyces cerevisiae S288C POT1; Escherichia coli K-12 fadA, fadI; Arabidopsis thaliana KAT1, PED1, KAT5; Bacillus subtilis subsp. subtilis str. 168 fadA]
   note: natural substrates
   ids: KEGG R07899; MetaCyc RXN-10701
13. OPC4-CoA + FAD <=> trans-2-Enoyl-OPC4-CoA + FADH2
   enzyme: acyl-CoA oxidase (EC 1.3.3.6) [Homo sapiens ACOX1, ACOX2, ACOX3; Mus musculus Acox1, Acox2, Acox3; Saccharomyces cerevisiae S288C POX1; Arabidopsis thaliana ACX1.2, ACX3.2, ACX1, ACX2, ACX3, ACX4, At3g06690]
   note: natural substrates
   ids: KEGG R07896
14. (+)-7-Isojasmonic acid CoA + H2O <=> CoA + (+)-7-Isojasmonic acid
   enzyme: acyl-CoA hydrolase (EC 3.1.2.20) [Saccharomyces cerevisiae S288C ATF1; Escherichia coli K-12 tesB, yigI; Arabidopsis thaliana CNTE1, ACH2];  (EC 3.2.1)
   note: natural substrates
   ids: KEGG R07902; MetaCyc RXN-10708
15. 13(S)-HPOT <=> 12-Oxo-9(Z)-dodecenoic acid + 3-Hexenal
   enzyme: no enzyme assigned;  (EC 4.2.1.M17);  (EC 4.2.1.M19)
   note: natural substrates
   ids: KEGG R07870; MetaCyc RXN-1345
16. 9(S)-HPOT <=> 9,10-EOT + H2O
   enzyme: hydroperoxide dehydratase (EC 4.2.1.92) [Arabidopsis thaliana CYP74A]
   note: natural substrates
   ids: KEGG R07865; MetaCyc RXN-8500
17. 9(S)-HPOT <=> 9-Oxononanoic acid + 3,6-Nonadienal
   enzyme: no enzyme assigned
   note: natural substrates
   ids: KEGG R07868
18. Phosphatidylcholine + H2O <=> 1-Acyl-sn-glycero-3-phosphocholine + (9Z,12Z,15Z)-Octadecatrienoic acid
   enzyme: phospholipase A2 (EC 3.1.1.4) [Homo sapiens ABHD3, PLA2G1B, PLA2G4A, PLA2G4B, PLA2G4C, PLA2G4D, PLA2G4E, PLA2G4F, PLA2G3, PLA2G5, PLA2G2A, PLA2G2D; Mus musculus Abhd3, Pla2g1b, Pla2g4a, Pla2g4b, Pla2g4c, Pla2g4d, Pla2g4e, Pla2g4f, Pla2g3, Pla2g5, Pla2g2a, Pla2g2c; Saccharomyces cerevisiae S288C LPL1; Escherichia coli K-12 pldA; Arabidopsis thaliana PLA2-ALPHA, PLA2-BETA, PLA2-GAMMA, PLA2-DELTA]
   note: natural substrates
   ids: KEGG R07859
19. Phosphatidylcholine + H2O <=> 2-Acyl-sn-glycero-3-phosphocholine + (9Z,12Z,15Z)-Octadecatrienoic acid
   enzyme: phospholipase A1 (EC 3.1.1.32) [Homo sapiens ABHD3, DDHD1, LIPC, LIPG, LPL, PLA2G15, PLAAT1, PLAAT2, PLAAT3, PLAAT4, PLAAT5; Mus musculus Abhd3, Ddhd1, Lipc, Lipg, Lpl, Pla2g15, Plaat1, Plaat3, Plaat5; Escherichia coli K-12 pldA; Arabidopsis thaliana LCAT3, DAD1, DGL, PLIP1, PLIP2, PLIP3]
   note: natural substrates
   ids: KEGG R07860
20. 3-Hydroxy-OPC8-CoA <=> trans-2-Enoyl-OPC8-CoA + H2O
   enzyme: enoyl-CoA hydratase (EC 4.2.1.17) [Homo sapiens HADHA, ECHS1, EHHADH; Mus musculus Hadha, Echs1, Ehhadh; Escherichia coli K-12 fadB, fadJ, paaF; Arabidopsis thaliana AIM1, ECHIA, At4g16800, MFP2; Bacillus subtilis subsp. subtilis str. 168 fadB]; medium-chain-enoyl-CoA hydratase (EC 4.2.1.74)
   note: natural substrates
   ids: KEGG R07889
21. 3-Hydroxy-OPC8-CoA + NAD+ <=> 3-Oxo-OPC8-CoA + NADH + H+
   enzyme: long-chain-3-hydroxyacyl-CoA dehydrogenase (EC 1.1.1.211) [Homo sapiens HADHA; Mus musculus Hadha]; 3-hydroxyacyl-CoA dehydrogenase (EC 1.1.1.35) [Homo sapiens EHHADH, HSD17B10, HADH; Mus musculus Ehhadh, Hsd17b10, Hadh; Escherichia coli K-12 fadB, fadJ; Arabidopsis thaliana AIM1, MFP2; Bacillus subtilis subsp. subtilis str. 168 fadN]
   note: natural substrates
   ids: KEGG R07890
22. 3-Hydroxy-OPC6-CoA <=> trans-2-Enoyl-OPC6-CoA + H2O
   enzyme: enoyl-CoA hydratase (EC 4.2.1.17) [Homo sapiens HADHA, ECHS1, EHHADH; Mus musculus Hadha, Echs1, Ehhadh; Escherichia coli K-12 fadB, fadJ, paaF; Arabidopsis thaliana AIM1, ECHIA, At4g16800, MFP2; Bacillus subtilis subsp. subtilis str. 168 fadB]; medium-chain-enoyl-CoA hydratase (EC 4.2.1.74)
   note: natural substrates
   ids: KEGG R07893
23. 3-Hydroxy-OPC6-CoA + NAD+ <=> 3-Oxo-OPC6-CoA + NADH + H+
   enzyme: long-chain-3-hydroxyacyl-CoA dehydrogenase (EC 1.1.1.211) [Homo sapiens HADHA; Mus musculus Hadha]; 3-hydroxyacyl-CoA dehydrogenase (EC 1.1.1.35) [Homo sapiens EHHADH, HSD17B10, HADH; Mus musculus Ehhadh, Hsd17b10, Hadh; Escherichia coli K-12 fadB, fadJ; Arabidopsis thaliana AIM1, MFP2; Bacillus subtilis subsp. subtilis str. 168 fadN]
   note: natural substrates
   ids: KEGG R07894
24. 3-Hydroxy-OPC4-CoA <=> trans-2-Enoyl-OPC4-CoA + H2O
   enzyme: enoyl-CoA hydratase (EC 4.2.1.17) [Homo sapiens HADHA, ECHS1, EHHADH; Mus musculus Hadha, Echs1, Ehhadh; Escherichia coli K-12 fadB, fadJ, paaF; Arabidopsis thaliana AIM1, ECHIA, At4g16800, MFP2; Bacillus subtilis subsp. subtilis str. 168 fadB]; medium-chain-enoyl-CoA hydratase (EC 4.2.1.74)
   note: natural substrates
   ids: KEGG R07897
25. 3-Hydroxy-OPC4-CoA + NAD+ <=> 3-Oxo-OPC4-CoA + NADH + H+
   enzyme: long-chain-3-hydroxyacyl-CoA dehydrogenase (EC 1.1.1.211) [Homo sapiens HADHA; Mus musculus Hadha]; 3-hydroxyacyl-CoA dehydrogenase (EC 1.1.1.35) [Homo sapiens EHHADH, HSD17B10, HADH; Mus musculus Ehhadh, Hsd17b10, Hadh; Escherichia coli K-12 fadB, fadJ; Arabidopsis thaliana AIM1, MFP2; Bacillus subtilis subsp. subtilis str. 168 fadN]
   note: natural substrates
   ids: KEGG R07898
26. (9S,10E,12Z,15Z)-9-hydroperoxy-10,12,15-octadecatrienoate = (8E)-9-[(1E,3Z,6Z)-nona-1,3,6-trien-1-yloxy]non-8-enoic acid + H2O
   enzyme: colneleate synthase (EC 4.2.1.121)
   note: natural substrates
   ids: KEGG R07867; MetaCyc RXN-8498; BRENDA BS407614
27. OPC8-CoA + FAD <=> trans-2-Enoyl-OPC8-CoA + FADH2
   enzyme: acyl-CoA oxidase (EC 1.3.3.6) [Homo sapiens ACOX1, ACOX2, ACOX3; Mus musculus Acox1, Acox2, Acox3; Saccharomyces cerevisiae S288C POX1; Arabidopsis thaliana ACX1.2, ACX3.2, ACX1, ACX2, ACX3, ACX4, At3g06690]
   note: natural substrates
   ids: KEGG R07888
28. 12-Oxo-9(Z)-dodecenoic acid <=> Traumatin
   enzyme: no enzyme assigned;  (EC 5.3.3)
   note: natural substrates
   ids: KEGG R07872; MetaCyc RXN-1349
29. 9,10-EOT <=> 10-OPDA
   enzyme:  (EC SPONTANEOUS)
   note: non-enzymatic; natural substrates
   ids: KEGG R07866
Gene names in square brackets are Swiss-Prot proteins with that EC number.

Pathway: alpha-Linolenic acid metabolism (KEGG pathway; reactions matched in BKMS-react)